Pathway figure: A schematic diagram shows that CD9 binds to gp130 and stabilizes gp130 by blocking its ubiquitin-dependent lysosomal degradation to promote the BMX-mediated STAT3 activation in GSCs
Paper: Tetraspanin CD9 stabilizes gp130 by preventing its ubiquitin-dependent lysosomal degradation to promote STAT3 activation in glioma stem cells. Yu Shi, et al. Cell Death Differ. 2017 Jan;24(1):167-180. PMC5260495, F8
Automatic matches of the figure's words to Homo sapiens gene names (unchecked): IL6, CD9, BMX, STAT3, GSC

Caption: A schematic diagram shows that CD9 binds to gp130 and stabilizes gp130 by blocking its ubiquitin-dependent lysosomal degradation to promote the BMX-mediated STAT3 activation in GSCs. The binding of CD9 to gp130 prevents gp130 from ubiquitination and lysosomal degradation, thus facilitates the signal transduction of the IL-6-gp130-BMX-STAT3 signaling pathway in GSCs to maintain GSC self-renewal and tumorigenic potential
